# TGFBR1+ACVR2B
Organism: Homo sapiens

Ligands in cell-cell communication lists:
1. GDF11 (Growth/differentiation factor 11): listed by CellChatDB v2, CellPhoneDB v5, ICELLNET v2; GDF signalling; secreted signaling; KEGG: hsa04350; Signaling by Growth differentiation factor; ligand-receptor; Cytokine: TGF; PMID 22710174, 16845371, 12414726
2. MSTN (Growth/differentiation factor 8): listed by CellChatDB v2, CellPhoneDB v5, ICELLNET v2; MSTN signalling; secreted signaling; KEGG: hsa04060; Signaling by Growth differentiation factor; ligand-receptor; Cytokine: TGF; PMID 22710174, 29409020